Aminopropylcadaverine Biosynthesis (SMP0002053, PW002039)

Organism: Escherichia coli
Category: Metabolite Pathway / Metabolic

Summary
Aminopropylcadaverine, a polyamine, is the final product of aminopropylcadaverine biosynthesis pathway. Polyamines are involved in protein synthesis, DNA and RNA related processes, as well as the facilitation of cell stress resistance and membrane integrity; therefore polyamines are essential for cell growth. In this pathway, L-lysine is produced by lysine biosynthesis, then lysine decarboxylase will convert L-lysine into cadaverine. In the final step, spermidine synthase will catalyze cadaverine and decarboxy-SAM to aminopropylcadaverine as well as 5'-Methylthioadenosine.

Steps
1. Hydrogen Ion + L-Lysine => Carbon dioxide + Cadaverine; catalyst: lysine decarboxylase 1 (cadA), lysine decarboxylase 2 (ldcC)
2. Decarboxy-SAM + Cadaverine => Aminopropylcadaverine + Hydrogen Ion + 5'-Methylthioadenosine; catalyst: Spermidine synthase (speE)

Linked pathways
Lysine Biosynthesis (SMP0000794) via L-Lysine

Proteins
Lysine decarboxylase, inducible (cadA, P0A9H3); Lysine decarboxylase, constitutive (ldcC, P52095); Spermidine synthase (speE, P09158)

Metabolites
5'-Methylthioadenosine; Aminopropylcadaverine; Cadaverine; Carbon dioxide; Decarboxy-SAM; Hydrogen Ion; L-Lysine

References
PMID 4550506, PMID 1556085, PMID 7610040, PMID 9278503, PMID 9226257, PMID 9339543, PMID 3316212, PMID 2666401, PMID 3526348